Ferroptosis and Its Relationships with Other Types of Programmed Cell Death: Insights for Potential Therapeutic Benefits in Traumatic Brain Injury
Mechanism of Ferroptosis and Its Relationships with Other Types of Programmed Cell Death: Insights for Potential Therapeutic Benefits in Traumatic Brain Injury. Qiuyu Pang, et al. Oxid Med Cell Longev. 2022;2022:1274550. PMC9433211, F2

The neurological links and mutual regulatory mechanisms between ferroptosis and other models of cell death including necroptosis, autophagy, apoptosis, and pyroptosis. Top left shows that HSP90 and MPTP opening are the positive factors of both necroptosis and ferroptosis. Top right shows that several selective autophagy including ferritinophagy, lipophagy, clockophagy, BECN1-mediated system XC- inhibition, HSP90, and mitochondrial dysfunction promote ferroptosis by degrading ferritin, lipid droplets, ARNTL, and GPX4. Ferroptosis induces autophagy by promoting ER stress. Down left shows ferroptosis inhibits apoptosis through reducing the JNK signaling pathway activity. The p53 is the positive factors of both apoptosis and ferroptosis. Down right shows that ferroptosis promotes pyroptosis by improving iron-activated ROS through disrupting ferritin while suppresses pyroptosis by inhibiting Cas-1 activity with GPX4. TRADD: TNF receptor-associated death domain; TRAF: TNF receptor-associated factor; c-IAP: inhibitor of apoptosis protein; CYLD: deubiquitinase cylindromatosis; PGAM5: phosphoglycerate mutase family member 5; p-RIPK1: phosphorylated RIPK1; ARNTL: aryl hydrocarbon receptor nuclear translocator like; LAMP2a: lysosomal-associated membrane protein 2; FasL: ligand of fas cell surface death receptor; FADD: FAS-associated death domain; ASK1: apoptosis signal-regulating kinase; MMK7: mitogen-activated protein kinase kinase 7; Cas: caspase; Bid: proapoptotic Bcl-2 homology interacting-domain death agonist; tBid: truncated Bid; Bax: Bcl-2-associated X protein; Bak: Bcl-2 homologous antagonist killer; Cyt: cytochrome; PUMA: p53 upregulated modulator of apoptosis; CHOP: C/EBP-homologous protein; Chk: cell cycle checkpoint kinase; ATM: serine/threonine kinase; ATR: serine/threonine-protein kinase; ART: artesunate; ER: endoplasmic reticulum; LPS: lipopolysaccharide; IL: interleukin.

Possible Homo sapiens genes, matched automatically to the figure's text: TRA, CYLD, SI
Possible Mus musculus genes, matched automatically to the figure's text: Cyld, Rip, ac
